Regulator of ribonuclease activity A (rraA, b3929, UniProt P0A8R0)

Organism: Escherichia coli K-12 MG1655
General function: RNA catabolic process
Specific function: Globally modulates RNA abundance by binding to RNase E (Rne) and regulating its endonucleolytic activity. Can modulate Rne action in a substrate-dependent manner by altering the composition of the degradosome. Modulates RNA-binding and helicase activities of the degradosome.

Gene Ontology:
Function: cytoplasm; endoribonuclease inhibitor activity; negative regulation of endoribonuclease activity; ribonuclease inhibitor activity; RNA catabolic process